Glycine receptor subunit alpha-4 (gene GLRA4, UniProt Q5JXX5, HMDBP09121)

Organism: Homo sapiens
Location: Cell membrane; Multi-pass membrane protein; Multi-pass membrane protein; Cell junction; synapse; postsynaptic cell membrane
General function: Involved in ion transport
Specific function: The glycine receptor is a neurotransmitter-gated ion channel. Binding of glycine to its receptor increases the chloride conductance and thus produces hyperpolarization (inhibition of neuronal firing)
Domains: Neur_chan_LBD (PF02931), Neur_chan_memb (PF02932)

Associated metabolites:
Chloride ion

Gene Ontology:
Component: postsynaptic membrane; integral to plasma membrane; integral to membrane; intrinsic to membrane; membrane part; membrane; cell part
Function: carboxylic acid binding; substrate-specific transmembrane transporter activity; ion transmembrane transporter activity; ion channel activity; ligand-gated ion channel activity; extracellular ligand-gated ion channel activity; amino acid binding; transmitter-gated ion channel activity; glycine binding; binding; transporter activity; transmembrane transporter activity
Process: ion transport; transport; establishment of localization

References:
PMID 15772651